Cell death signalling via NRAGE, NRIF and NADE

Organism: Homo sapiens
Source: Reactome R-HSA-204998; GO: apoptotic signaling pathway (GO:0097190)

Parent pathway: p75 NTR receptor-mediated signalling
Child pathways:
- NRAGE signals death through JNK
- NADE modulates death signalling
- NRIF signals cell death from the nucleus

p75NTR is a key regulator of neuronal apoptosis, both during development and after injury. Apoptosis is triggered by binding of either mature neurotrophin or proneurotrophin (proNGF, proBDNF). ProNGF is at least 10 times more potent than mature NGF in inducing apoptosis. TRKA signalling protects neurons from apoptosis. The molecular mechanisms involved in p75NTR-apoptosis are not well understood. The death signalling requires activation of c-JUN N-terminal Kinase (JNK), as well as transcriptional events. JNK activation appears to involve the receptor interacting proteins TRAF6, NRAGE, and Rac. The transcription events are thought to be regulated by another p75-interacting protein, NRIF. Two other p75-interacting proteins, NADE and Necdin, have been implicated in apoptosis, but their role is less clear.
PMID: 12787561

Participating genes (sub-pathways included) (76): AATF, ABR, AKAP13, APH1A, APH1B, ARHGEF1, ARHGEF10, ARHGEF10L, ARHGEF11, ARHGEF12, ARHGEF15, ARHGEF16, ARHGEF17, ARHGEF18, ARHGEF19, ARHGEF2, ARHGEF26, ARHGEF3, ARHGEF33, ARHGEF35, ARHGEF37, ARHGEF38, ARHGEF39, ARHGEF4, ARHGEF40, ARHGEF5, ARHGEF6, ARHGEF7, ARHGEF9, BAD, BCL2L11, BEX3, CASP2, CASP3, ECT2, FGD1, FGD2, FGD3, FGD4, GNA13, ITGB3BP, ITSN1, KALRN, MAGED1, MAPK8, MCF2, MCF2L, NCSTN, NET1, NGEF, NGF, NGFR, OBSCN, PLEKHG2, PLEKHG5, PREX1, PSEN1, PSEN2, PSENEN, RAC1, RASGRF2, RPS27A, SOS1, SOS2, SQSTM1, TIAM1, TIAM2, TRAF6, TRIO, UBA52, UBB, UBC, VAV1, VAV2, VAV3, YWHAE